tributyltin
Sus scrofa, Comparative Toxicogenomics Database, MeSH C011559

Tributyltin results in increased expression of mRNA:
- ABCA1 (PMID 31006824)
